Pyruvate fermentation to lactate in Corynebacterium glutamicum (strain ATCC 13032 / DSM 20300 / JCM 1318 / BCRC 11384 / CCUG 27702 / LMG 3730 / NBRC 12168 / NCIMB 10025 / NRRL B-2784 / 534)

Class: Fermentation

Sub-pathway: (S)-lactate from pyruvate
Step 1 of 1: L-lactate dehydrogenase, gene ldh (Cgl2911), UniProt Q8NLN0, EC 1.1.1.27
  (S)-lactate + NAD(+) = pyruvate + NADH + H(+) [RHEA:23444]
  Regulation: Allosterically activated by fructose 1,6-bisphosphate (FBP).
  Location: Cytoplasm
  Evidence for the pathway: by sequence model
